MNXR156765: Exchange of Gd2

Reaction: GD2 (homo sapiens) (MNXM11646) [side 1] = GD2 (homo sapiens) (MNXM11646) [side 2]
Mass and charge balanced. Transport between compartments.

The same reaction in each source database:
- BiGG EX_gd2_hs_e (Exchange of Gd2): GD2 (homo sapiens) [model boundary] = GD2 (homo sapiens) [extracellular]
